A compound

Properties:
- Formula: C16H8O4
- Exact mass: 264.0423
- Mol weight: 264.23

This compound is Frutinone A.
KEGG compound C09008

Cross-references:
- CAS: 38210-27-4
- PubChem: 11200
- ChEBI: 5179
- KNApSAcK: C00002429
- NIKKAJI: J89.214I
